MNXR100644: L-histidine transport via ABC system

Reaction: L-histidine [side 1] + H(+) [side 1] + ADP [side 1] + phosphate [side 1] = L-histidine [side 2] + ATP [side 1] + H2O [side 1]
Mass and charge balanced. Transport between compartments.
Compounds:
- L-histidine (MNXM1107769; chebi:57595), C6H9N3O2, charge 0, SMILES [NH3+][C@@H](CC1=CNC=N1)C(=O)[O-]
- H(+) (MNXM1; mnx:PROTON), H, charge 1, SMILES [H+]
- ADP (MNXM40333; chebi:456216), C10H12N5O10P2, charge -3, SMILES NC1=NC=NC2=C1N=CN2[C@@H]1O[C@H](COP(=O)([O-])OP(=O)([O-])[O-])[C@@H](O)[C@H]1O
- phosphate (MNXM9; chebi:43474), HO4P, charge -2, SMILES [H]OP(=O)([O-])[O-]
- ATP (MNXM3; chebi:30616), C10H12N5O13P3, charge -4, SMILES NC1=NC=NC2=C1N=CN2[C@@H]1O[C@H](COP(=O)([O-])OP(=O)([O-])OP(=O)([O-])[O-])[C@@H](O)[C@H]1O
- H2O (WATER; mnx:WATER), H2O, charge 0, SMILES [H]O[H]
EC numbers: 3.6.3.21 (Transferred entry: 7.4.2.1); 7.4.2.1 (ABC-type polar-amino-acid transporter)

The same reaction in each source database:
- BiGG HISabc (L-histidine transport via ABC system): ADP C10H12N5O10P2 [cytosol] + H+ [cytosol] + L-Histidine [cytosol] + Phosphate [cytosol] = ATP C10H12N5O13P3 [cytosol] + H2O H2O [cytosol] + L-Histidine [extracellular]
- BiGG HISabcpp (L-histidine transport via ABC system (periplasm)): ADP C10H12N5O10P2 [cytosol] + H+ [cytosol] + L-Histidine [cytosol] + Phosphate [cytosol] = ATP C10H12N5O13P3 [cytosol] + H2O H2O [cytosol] + L-Histidine [periplasm]
- MetaCyc ABC-14-RXN: ATP [inside] + L-histidine [outside] + H2O [inside] => ADP [inside] + phosphate [inside] + L-histidine [inside] + H+ [inside]
- ModelSEED rxn05164 (ATP phosphohydrolase (polar-amino-acid-importing); 3.6.3.21-RXN.ce.metaexp.HIS_HIS; ABC-14-RXN.cp; L-Histidine-ABC transport; L-histidine transport via ABC system; L-histidinetransportviaABCsystem; histidine permease; polar-amino-acid-transporting ATPase): H2O [inside] + ATP [inside] + L-Histidine [outside] = ADP [inside] + Phosphate [inside] + H+ [inside] + L-Histidine [inside]
- ModelSEED rxn08718 (ABC-14-RXN.cp; ATP phosphohydrolase (polar-amino-acid-importing); L-Histidine-ABC transport; L-histidine transport via ABC system; L-histidinetransportviaABCsystem; histidine permease; polar-amino-acid-transporting ATPase): H2O [inside] + ATP [inside] + L-Histidine [outside] = ADP [inside] + Phosphate [inside] + H+ [inside] + L-Histidine [inside]
- VMH HISabc: Water [cytosol] + ATP [cytosol] + L-histidine [extracellular] => h [cytosol] + ADP [cytosol] + hydrogenphosphate [cytosol] + L-histidine [cytosol]
- VMH HISabcpp: Water [cytosol] + ATP [cytosol] + L-histidine [periplasm] => h [cytosol] + ADP [cytosol] + hydrogenphosphate [cytosol] + L-histidine [cytosol]
